# 9alpha-Fluoro-11beta-hydroxy-6alpha-methylpregn-4-ene-3,20-dione
KEGG compound C14630

Properties:
* Formula: C22H31FO3
* Exact mass: 362.2257
* Mol weight: 362.4781

Cross-references:
* CAS: 378-38-1
* PubChem: 17395630
* ChEBI: 34518
* NIKKAJI: J213.599J
